# GRM1
Organism: Homo sapiens

Complexes listed under this subunit:
- Glutamate receptor 1 complex, metabotropic: GRM1 x2 [CORUM, PDB; PMID 20826542; PDB:7dge, PDB:7dgd, PDB:4or2, PDB:3ks9]